Pathway figure: Biosynthetic pathways for terpene-derived natural products found in hop trichomes, showing EST abundance in the hop glandular trichome cDNA library
Paper: Terpene Biosynthesis in Glandular Trichomes of Hop. Guodong Wang, et al. Plant Physiol. 2008 Nov;148(3):1254-1266. PMC2577278, Figure 3

Caption: Biosynthetic pathways for terpene-derived natural products found in hop trichomes, showing EST abundance in the hop glandular trichome cDNA library. A, The MEP pathway leading to DMAPP biosynthesis. B, General reactions of mono- and sesquiterpene biosynthesis. C, Prenylflavonoid and bitter acid biosynthesis. Chemical structures of selected compounds are shown. The abundance of ESTs corresponding to each biosynthetic gene in the hop glandular trichome cDNA library is indicated in parentheses. DXPS, 1-Deoxy-d-xylulose-5-P synthase; DXR, 1-deoxy-d-xylulose-5-P reductoisomerase; MCT, 2-C-methyl-d-erythritol-4-P cytidylyltransferase; CMK, 4-diphosphocytidyl-2-C-methyl-d-erythritol kinase; MCS, 2-C-methyl-d-erythritol-2,4-cyclodiphosphate synthase; HDS, 1-hydroxy-2-methyl-2-(E)-butenyl-4-diphosphate synthase; HDR, 1-hydroxy-2-methyl-2-(E)-butenyl-4-diphosphate reductase; IPPI, isopentenyl diphosphate/dimethylallyl diphosphate isomerase; OMT, O-methyltransferase; PT, prenyltransferase. Numbers in parentheses represent the number of occurrences of an EST corresponding to the particular enzyme in the 9,816 cleansed hop ESTs.
